Thermodynamics of the reactions of ureidoglycolate lyase (EC 4.3.2.3), NIST TECRDB

(-)-ureidoglycolate(aq) = glyoxylate(aq) + urea(aq)
  Gaudy E.T.; Wolfe R.S.; J. Bacteriol.; 90 1531 (1965). Method: chemical analysis. Buffer: sodium barbital (0.040 mol dm-3).
  - K' 0.15, T 303.15 K, pH 8.4, rating C
  - K' 0.14, T 303.15 K, pH 8.8, rating C
(-)-ureidoglycolate(aq) = glyoxylate(aq) + urea(aq)
  Trijbels F.; Vogels G.D.; Biochim. Biophys. Acta; 132 115 (1967). Method: polarimetry. Buffer: triethanolamine (0.07 mol dm-3) + HCl.
  - K' 0.14, T 303.15 K, pH 7.5, rating B